Text mining of the figure suggests these Homo sapiens genes: LCK, LAT, ATM, BCR, SYK, BIK, TRADD, LBP, TIRAP, IL16, MIP, NGF, CD40, LTA, LTB, BOD1, IGH, CA1

Caption: The Pathview analysis of the NF-κB signaling pathway. Every box is divided into five parts on average, and each part represents the relative gene expression level of F. nucleatum-stimulated GFs at 2 h, 6 h, 12 h, 24 h, and 48 h from left to right. The red color indicates that the gene expression level is upregulated after F. nucleatum stimulation. The green color indicates that the gene level is downregulated after F. nucleatum stimulation. The white color indicates that the gene expression level is not influenced by F. nucleatum stimulation. The gene expression level is calculated by the log fold change in the F. nucleatum stimulation group relative to the control group at each time point.
Paper: Fusobacterium nucleatum Facilitates Apoptosis, ROS Generation, and Inflammatory Cytokine Production by Activating AKT/MAPK and NF-κB Signaling Pathways in Human Gingival Fibroblasts. Wenyan Kang, et al. Oxid Med Cell Longev. 2019;2019:1681972. PMC6815639, Figure 7
Pathway figure: Pathview analysis of the NFKB signaling pathway
